slit1b (ZFIN:ZDB-GENE-030722-4)
GO-CAM causal activity model. Organism: Danio rerio.

Annotated activities:
- slit1b acts causally upstream of or within axon guidance [author statement without traceable support: PMID 14579375]
- slit1b acts causally upstream of or within cranial nerve morphogenesis [mutant phenotype: PMID 25972174]